A lipid-related gene of Homo sapiens (LIPID MAPS Proteome Database).

Summary: The protein encoded by this gene belongs to the perilipin family, members of which coat intracellular lipid storage droplets. This protein is associated with the lipid globule surface membrane material, and maybe involved in development and maintenance of adipose tissue. However, it is not restricted to adipocytes as previously thought, but is found in a wide range of cultured cell lines, including fibroblasts, endothelial and epithelial cells, and tissues, such as lactating mammary gland, adrenal cortex, Sertoli and Leydig cells, and hepatocytes in alcoholic liver cirrhosis, suggesting that it may serve as a marker of lipid accumulation in diverse cell types and diseases. Alternatively spliced transcript variants have been found for this gene. [provided by RefSeq, Mar 2011]
Similarity: Belongs to the perilipin family.
Reactome pathways: PPARA activates gene expression; Regulation of lipid metabolism by Peroxisome proliferator-activated receptor alpha (PPARalpha)
GO process: lipid storage (IEA); long-chain fatty acid transport (IEA); response to drug (IEA); response to organic cyclic compound (IEA)
GO component: cytosol (IEA); lipid particle (IEA); nucleus (IEA); plasma membrane (IEA)
Domains: Perilipin

This is PLIN2, perilipin 2 (Homo sapiens).